Curated chemical-gene interactions, Comparative Toxicogenomics Database
Organism: Homo sapiens

Interactions in context:
- NEDD4L protein affects the reaction [the compound inhibits the reaction [TGFB1 protein results in increased expression of CCNA2 protein]] (PMID 35654123)
- the compound inhibits the reaction [TGFB1 protein results in increased expression of CCNA2 protein] (PMID 35654123)
- NEDD4L protein affects the reaction [the compound inhibits the reaction [TGFB1 protein results in decreased expression of CDH1 protein]] (PMID 35654123)
- the compound inhibits the reaction [TGFB1 protein results in decreased expression of CDH1 protein] (PMID 35654123)
- NEDD4L protein affects the reaction [the compound inhibits the reaction [TGFB1 protein results in increased expression of CDH2 protein]] (PMID 35654123)
- the compound inhibits the reaction [TGFB1 protein results in increased expression of CDH2 protein] (PMID 35654123)
- NEDD4L protein affects the reaction [the compound inhibits the reaction [TGFB1 protein results in increased expression of FN1 protein]] (PMID 35654123)
- the compound inhibits the reaction [TGFB1 protein results in increased expression of FN1 protein] (PMID 35654123)
- NEDD4L protein affects the reaction [the compound inhibits the reaction [TGFB1 protein results in increased expression of OGG1 protein]] (PMID 35654123)
- the compound inhibits the reaction [TGFB1 protein results in decreased expression of NEDD4L protein] (PMID 35654123)
- benzyloxycarbonylleucyl-leucyl-leucine aldehyde inhibits the reaction [the compound inhibits the reaction [TGFB1 protein results in increased expression of OGG1 protein]] (PMID 35654123)
- the compound inhibits the reaction [TGFB1 protein results in increased expression of OGG1 protein] (PMID 35654123)

Compound: TH5487 (MeSH C000712208)
